IMP biosynthesis via salvage pathway in Mus spretus (Western Mediterranean mouse) (Mus musculus spretus)

Class: Purine metabolism

Sub-pathway: IMP from hypoxanthine
Step 1 of 1: Hypoxanthine-guanine phosphoribosyltransferase, gene Hprt1, UniProt Q64531, EC 2.4.2.8
  hypoxanthine + 5-phospho-alpha-D-ribose 1-diphosphate => IMP + diphosphate [RHEA:17973]
  guanine + 5-phospho-alpha-D-ribose 1-diphosphate => GMP + diphosphate [RHEA:25424]
  Cofactors: Mg(2+)
  Location: Cytoplasm
  Function: Converts guanine to guanosine monophosphate, and hypoxanthine to inosine monophosphate. Transfers the 5-phosphoribosyl group from 5-phosphoribosylpyrophosphate onto the purine. Plays a central role in the generation of purine nucleotides through the purine salvage pathway (By similarity).
